MNXR132224: 3alpha-hydroxysteroid 3-dehydrogenase

Reaction: NADH + H(+) + 17beta-hydroxy-5alpha-androstan-3-one = androstane-3,17-diol + NAD(+)
Mass and charge balanced.
Compounds:
- NADH (MNXM10; chebi:57945), C21H27N7O14P2, charge -2, SMILES NC(=O)C1=CN([C@@H]2O[C@H](COP(=O)([O-])OP(=O)([O-])OC[C@H]3O[C@@H](N4C=NC5=C4N=CN=C5N)[C@H](O)[C@@H]3O)[C@@H](O)[C@H]2O)C=CC1
- H(+) (MNXM1; mnx:PROTON), H, charge 1, SMILES [H+]
- 17beta-hydroxy-5alpha-androstan-3-one (MNXM730284; chebi:16330), C19H30O2, charge 0, SMILES C[C@]12CCC(=O)C[C@@H]1CC[C@@H]1[C@@H]2CC[C@]2(C)[C@@H](O)CC[C@@H]12
- androstane-3,17-diol (MNXM1107883; chebi:27727), C19H32O2, charge 0, SMILES C[C@]12CCC(O)CC1CC[C@@H]1[C@@H]2CC[C@]2(C)C(O)CC[C@@H]12
- NAD(+) (MNXM8; chebi:57540), C21H26N7O14P2, charge -1, SMILES NC(=O)C1=CC=C[N+]([C@@H]2O[C@H](COP(=O)([O-])OP(=O)([O-])OC[C@H]3O[C@@H](N4C=NC5=C4N=CN=C5N)[C@H](O)[C@@H]3O)[C@@H](O)[C@H]2O)=C1
EC numbers: 1.1.1.357 (3alpha-hydroxysteroid 3-dehydrogenase); 1.1.1.50 (3alpha-hydroxysteroid 3-dehydrogenase (Si-specific))

The same reaction in each source database:
- SABIO-RK 13670: NAD+ + Androstanediol = NADH + H+ + 5alpha-Androstane-17beta-ol-3-one
